Reaction: PMF (MNXM01) [side 1] + chorismate (MNXM337) [side 1] = PMF (MNXM01) [side 2] + chorismate (MNXM337) [side 2]
Mass and charge balanced. Transport between compartments.

The same reaction in each source database:
- BiGG: Chorismate [cytosol] + H+ [cytosol] = H+ [extracellular] + Chorismate [extracellular]
- BiGG: Chorismate [cytosol] + H+ [cytosol] = H+ [periplasm] + Chorismate [periplasm]
- ModelSEED: H+ [outside] + Chorismate [outside] = H+ [inside] + Chorismate [inside]
- VMH: h [extracellular] + chorismate [extracellular] => h [cytosol] + chorismate [cytosol]
- VMH: h [periplasm] + chorismate [periplasm] => h [cytosol] + chorismate [cytosol]

Names: Chorismate transport inout via proton symport; Chorismate reversible transport via proton symport periplasm; chorismate transport in/out via proton symport; CHORt2

Source identifiers: BiGG CHORt2, BiGG CHORt2rpp, ModelSEED rxn05519, VMH CHORt, VMH CHORtpp
MetaNetX MNXR96710
